# Meconic acid
KEGG compound C20209
Also called: Poppy acid

Properties:
  Formula: C7H4O7
  Exact mass: 199.9957
  Mol weight: 200.10

Classification:
  Phytochemical compounds > Polyketides > Pyrones > Monocyclic gamma-pyrones

Cross-references:
  CAS: 497-59-6
  PubChem: 163311952
  ChEBI: 166570
